# Rex regulon

Organism: Frankia sp. CcI3
Source: RegPrecise 3
Regulator type: Transcription factor
Regulation mode: repressor
Size: 21 genes in 2 operons
Method: comparative genomics reconstruction; positions are relative to the first gene's start codon

Regulated operons:
- COG0644-nuoA-nuoB-nuoC-nuoD-nuoE-nuoF-nuoG-nuoH-nuoI-nuoJ-nuoK-nuoL-nuoM-nuoN-COG0142. Site: TCGTGAAGAATTTCACGA at -92 (score 5.5). Genes: COG0644 (Francci3_0537): Putative NAD-dependent reductase, COG0644; nuoA (Francci3_0538): NADH ubiquinone oxidoreductase chain A (EC 1.6.5.3); nuoB (Francci3_0539): NADH-ubiquinone oxidoreductase chain B (EC 1.6.5.3); nuoC (Francci3_0540): NADH-ubiquinone oxidoreductase chain C (EC 1.6.5.3); nuoD (Francci3_0541): NADH-ubiquinone oxidoreductase chain D (EC 1.6.5.3); nuoE (Francci3_0542): NADH-ubiquinone oxidoreductase chain E (EC 1.6.5.3); nuoF (Francci3_0543): NADH-ubiquinone oxidoreductase chain F (EC 1.6.5.3); nuoG (Francci3_0544): NADH-ubiquinone oxidoreductase chain G (EC 1.6.5.3); nuoH (Francci3_0545): NADH-ubiquinone oxidoreductase chain H (EC 1.6.5.3); nuoI (Francci3_0546): NADH-ubiquinone oxidoreductase chain I (EC 1.6.5.3); nuoJ (Francci3_0547): NADH-ubiquinone oxidoreductase chain J (EC 1.6.5.3); nuoK (Francci3_0548): NADH-ubiquinone oxidoreductase chain K (EC 1.6.5.3); nuoL (Francci3_0549): NADH-ubiquinone oxidoreductase chain L (EC 1.6.5.3); nuoM (Francci3_0550): NADH-ubiquinone oxidoreductase chain M (EC 1.6.5.3); nuoN (Francci3_0551): NADH-ubiquinone oxidoreductase chain N (EC 1.6.5.3); COG0142 (Francci3_0552): Octaprenyl-diphosphate synthase (EC 2.5.1.-) / Dimethylallyltransferase (EC 2.5.1.1) / Geranyltranstransferase (farnesyldiphosphate synthase) (EC 2.5.1.10) / Geranylgeranyl pyrophosphate synthetase (EC 2.5.1.29).
- rex-hemA-hemC-hemD-hemB. Site: TCGTGAATCCCTTCACGA at -159 (score 5.8). Genes: rex (Francci3_0484): Redox-sensitive transcriptional regulator Rex; hemA (Francci3_0485): Glutamyl-tRNA reductase (EC 1.2.1.70); hemC (Francci3_0486): Porphobilinogen deaminase (EC 2.5.1.61); hemD (Francci3_0487): Uroporphyrinogen-III methyltransferase (EC 2.1.1.107) / Uroporphyrinogen-III synthase (EC 4.2.1.75); hemB (Francci3_0488): Porphobilinogen synthase (EC 4.2.1.24).

Biological process: Energy metabolism
Effector: NADH
Regulator family: Rex
Regulator locus tag: Francci3_0484
Regulog: Rex - Frankineae/Propionibacterineae/Pseudonocardiaceae
